Ubiquinone biosynthesis in Xanthomonas campestris pv. campestris (strain 8004)

Class: Cofactor biosynthesis

Member: 3-demethoxyubiquinol 3-hydroxylase, gene coq7 (XC_0489), UniProt Q4UZF3, EC 1.14.99.60
  a 5-methoxy-2-methyl-3-(all-trans-polyprenyl)benzene-1,4-diol + AH2 + O2 = a 3-demethylubiquinol + A + H2O [RHEA:50908]
  Cofactors: Fe cation
  Location: Cell membrane; Peripheral membrane protein
  Evidence for the pathway: by sequence model
Member: 4-hydroxybenzoate octaprenyltransferase, gene ubiA (XC_0402), UniProt Q4UZN6, EC 2.5.1.39
  all-trans-octaprenyl diphosphate + 4-hydroxybenzoate = 4-hydroxy-3-(all-trans-octaprenyl)benzoate + diphosphate [RHEA:27782]
  Cofactors: Mg(2+)
  Location: Cell inner membrane; Multi-pass membrane protein
  Function: Catalyzes the prenylation of para-hydroxybenzoate (PHB) with an all-trans polyprenyl group. Mediates the second step in the final reaction sequence of ubiquinone-8 (UQ-8) biosynthesis, which is the condensation of the polyisoprenoid side chain with PHB, generating the first membrane-bound Q intermediate 3-octaprenyl-4-hydroxybenzoate.
  Evidence for the pathway: by sequence model
Member: Ubiquinone biosynthesis O-methyltransferase, gene ubiG (XC_1846), UniProt Q4UVL4, EC 2.1.1.222, 2.1.1.64
  a 3-demethylubiquinol + S-adenosyl-L-methionine = a ubiquinol + S-adenosyl-L-homocysteine + H(+) [RHEA:44380]
  a 3-(all-trans-polyprenyl)benzene-1,2-diol + S-adenosyl-L-methionine = a 2-methoxy-6-(all-trans-polyprenyl)phenol + S-adenosyl-L-homocysteine + H(+) [RHEA:31411]
  Function: O-methyltransferase that catalyzes the 2 O-methylation steps in the ubiquinone biosynthetic pathway.
  Evidence for the pathway: by sequence model
Regulator: Probable protein kinase UbiB, gene ubiB (XC_0234), UniProt Q4V052, EC 2.7.-.-
  Location: Cell inner membrane; Multi-pass membrane protein
  Function: Is probably a protein kinase regulator of UbiI activity which is involved in aerobic coenzyme Q (ubiquinone) biosynthesis.
